1-O-(2-(2,3-dimethylphenyl)aminobenzoyl)glucopyranuronic acid
Homo sapiens, Comparative Toxicogenomics Database, MeSH C084198

1-O-(2-(2,3-dimethylphenyl)aminobenzoyl)glucopyranuronic acid results in increased expression of mRNA:
- CXCL8 (PMID 26528891)

1-O-(2-(2,3-dimethylphenyl)aminobenzoyl)glucopyranuronic acid results in increased expression of protein:
- CXCL8 (PMID 26528891)
